# L3HYPDH
Organism: Homo sapiens
Identifier: Q96EM0
Protein name: Trans-3-hydroxy-L-proline dehydratase

Regulation collected from pathway and interaction resources:
AR (Androgen receptor) regulates transcription of L3HYPDH [HTRIdb; PMID 20610535]

Intercellular roles and location: intracellular